1-deoxy-D-xylulose 5-phosphate biosynthesis in Shewanella loihica (strain ATCC BAA-1088 / PV-4)

Class: Metabolic intermediate biosynthesis

Sub-pathway: 1-deoxy-D-xylulose 5-phosphate from D-glyceraldehyde 3-phosphate and pyruvate
Step 1 of 1: 1-deoxy-D-xylulose-5-phosphate synthase, gene dxs (Shew_2771), UniProt A3QGN9, EC 2.2.1.7
  D-glyceraldehyde 3-phosphate + pyruvate + H(+) = 1-deoxy-D-xylulose 5-phosphate + CO2 [RHEA:12605]
  Cofactors: Mg(2+), thiamine diphosphate
  Evidence for the pathway: by sequence model
